Automatic matches of the figure's words to Homo sapiens gene names (unchecked): WDTC1

Caption: Adapted from Figure 2 in [] [Badawy, A.A.-B. (2017). Kynurenine pathway of tryptophan metabolism: regulatory and functional aspects. Int. J. Tryptophan Res. 10, 1-20, doi: 10.1177/1178646917691938]. Enzymes are numbered as follows: 1, quinolinic acid phosphoribosyltransferase; 2, nicotinic acid phosphoribosyltransferase; 3, nicotinamide deaminase; 4, nicotinic acid mononucleotide adenylyltransferase; 5, NAD synthetase; 6, nicotinamide phosphoribosyltransferase; 7, nicotinamide mononucleotide adenylyltransferase; 8, NAD kinase; 9, NADase; 10, nicotinamide N-methyltransferase; 11, aldehyde oxidase. Abbreviations: ADP, adenosine diphosphate; NAD+(P+)H, oxidised and reduced nicotinamide-adenine-dinucleotide (phosphate).
Paper: Immunotherapy of COVID-19 with poly (ADP-ribose) polymerase inhibitors: starting with nicotinamide. Abdulla A.-B. Badawy. Biosci Rep. 2020 Oct 30;40(10):BSR20202856. PMC7601349, F2
Pathway figure: Immunotherapy of COVID-19 with poly (ADP-ribose) polymerase inhibitors: starting with nicotinamide
